Possible Homo sapiens genes, matched automatically to the figure's text: FOXM1, MYBL2, E2F6, EZH2, FANCF, BLM, FANCI, FANCA, EME1, POLE2, PCGF6, MXD3, TP73, CEBPZ, E2F1, TF

Caption: TFs selected by the LASSO-based statistical framework were sorted by the number of their predicted DNA repair targets; only the top ten TFs and their targets are shown. The target repair genes are grouped according to pathway participation. Node size indicates level of differential expression.
Paper: Integrating Multi-omics Data to Dissect Mechanisms of DNA repair Dysregulation in Breast Cancer. Chao Liu, et al. Sci Rep. 2016;6:34000. PMC5036051, F3
Pathway figure: Integrating Multi-omics Data to Dissect Mechanisms of DNA repair Dysregulation in Breast Cancer
